MNXR112073: acetyl-CoA:monoterpenol O-acetyltransferase

Reaction: acetyl-CoA + (1R,2S,4R)-borneol = Bornyl acetate + CoA
Mass and charge balanced.
Compounds:
- acetyl-CoA (MNXM1104266; chebi:57288), C23H34N7O17P3S, charge -4, SMILES CC(=O)SCCNC(=O)CCNC(=O)[C@H](O)C(C)(C)COP(=O)([O-])OP(=O)([O-])OC[C@H]1O[C@@H](N2C=NC3=C2N=CN=C3N)[C@H](O)[C@@H]1OP(=O)([O-])[O-]
- (1R,2S,4R)-borneol (MNXM733357; chebi:15393), C10H18O, charge 0, SMILES CC1(C)[C@@H]2CC[C@@]1(C)[C@@H](O)C2
- Bornyl acetate (MNXM726593; keggC:C11338), C12H20O2, charge 0, SMILES CC(=O)O[C@H]1CC2CCC1(C)C2(C)C
- CoA (MNXM727276; chebi:57287), C21H32N7O16P3S, charge -4, SMILES CC(C)(COP(=O)([O-])OP(=O)([O-])OC[C@H]1O[C@@H](N2C=NC3=C2N=CN=C3N)[C@H](O)[C@@H]1OP(=O)([O-])[O-])[C@@H](O)C(=O)NCCC(=O)NCCS
EC numbers: 2.3.1.69 (monoterpenol O-acetyltransferase)

The same reaction in each source database:
- KEGG R08532 (acetyl-CoA:monoterpenol O-acetyltransferase): Acetyl-CoA + (+)-Borneol <=> CoA + Bornyl acetate
- ModelSEED rxn12173 (Acetyl-CoA:monoterpenol O-acetyltransferase; R08532): Acetyl-CoA + d-Borneol = CoA + Bornyl acetate
